Pathway figure: Insulin-like growth factor 1 receptor (IGF-1R) signaling pathway
Paper: The Link between the Metabolic Syndrome and Cancer. Sandra Braun, et al. Int J Biol Sci. 2011;7(7):1003-1015. PMC3164150, F2
Automatic matches of the figure's words to Homo sapiens gene names (unchecked): IGF1, IGF2, IRS1, GRB2, TSC2, TSC1, PTEN, MTOR, BAD
Automatic matches of the figure's words to Mus musculus gene names (unchecked): ras, Grb2, Tsc2, Tsc1, Pten, Mtor, Bad

Caption: Insulin-like growth factor 1 receptor (IGF-1R) signaling pathway. ( "->" : activation, "-●": inhibition). Binding of IGF-1 or IGF-2 or insulin to the IGF-1R α-subunit leads to autophosphorylation of β-subunit residues, which then act as docking site to insulin receptor substrates (IRS-1 to 4). Bound IRS-1 results in PI3K activation, which in turn activates Akt. The tumor suppressor phosphates and tensin homolog deleted on chromosome 10 (PTEN) inhibits PI3K. Activated Akt has many substrates; in one pathway Akt inhibits apoptosis by inactivating BCL-2 antagonist of cell death (BAD), and in the second pathway Akt regulates protein synthesis by phosphorylating tuberous sclerosis complex (TSC1/2). This phosphorylation removes the inhibition of TSC from mammalian target of rapamycin (mTOR). mTOR activates the ribosomal S6 kinase (S6K) and eukaryotic initiation factor 4E-binding protein-1 (4E-BP-1), leading to protein synthesis. In energy depletion expression of the suppressor gene LKB1 and AMP raise. AMPK is activated by both mechanisms. AMPK inhibits protein synthesis through direct inhibition of mTOR or indirectly by activating the TSC complex. Hypoxia induces REDD1.The detailed interaction between REDD1 and TSC is not clear yet. We conclude that the inhibition of HIF-α by TSC might be independent of REDD1. The mitogen-activated protein kinase (MAPK) pathway can also be activated by IGF-1R activation. In this pathway IGF-1R activates the adaptor proteins, Shc and Grb2, leading to activation of Ras, Raf, MEK1/2, and ERK1/2, which results in cell proliferation.
